acephate
Caenorhabditis elegans, Comparative Toxicogenomics Database, MeSH C001969

Acephate results in decreased activity of protein:
- ACHE (PMID 18569613)
